GPRC5C (Homo sapiens): relations recorded in Comparative Toxicogenomics Database
Pathway Commons computed the links between genes from records about chemicals. Many just mean that two genes share a chemical or a treatment in the cited papers.

GPRC5C has its expression controlled by ESR2 [PMID 19059307]; PPARA [PMID 19710929].
GPRC5C is affected by 17beta-estradiol [PMID 31614463]; 2,3,7,8-tetrachlorodibenzodioxine [PMID 19574409, 20106945, 21632981, 26238291]; 4,4'-sulfonyldiphenol [PMID 25912373, 30951980]; Enterolactone [PMID 19167446]; N(alpha)-methyl-L-tryptophan [PMID 31054353]; N-methyl-4-phenylpyridinium [PMID 24810058]; S-(1,2-dichlorovinyl)-L-cysteine [PMID 35811015]; aflatoxin B1 [PMID 27153756]; all-trans-retinoic acid [PMID 23724009]; amiodarone [PMID 19774075]; aristolochic acid A [PMID 33212167]; arsenite(3-) [PMID 23974009]; benzo[a]pyrene [PMID 20064835, 20106945, 21632981, 26238291, 27195522, 27901495]; beta-naphthoflavone [PMID 19737606]; bisphenol A [PMID 27685785, 30951980, 32156529, 32622090, 33221593]; caffeine [PMID 35688186]; carbamazepine [PMID 25979313]; cisplatin [PMID 27594783]; copper(II) chloride [PMID 34921933]; coumestrol [PMID 19167446]; cyclosporin A [PMID 27989131]; cytarabine [PMID 21198554]; dexamethasone [PMID 25047013]; ivermectin [PMID 32959892]; leflunomide [PMID 28988120].
GPRC5C is affected by lipopolysaccharide [PMID 35811015]; menadione [PMID 20044591]; methylmercury chloride [PMID 23179753, 28001369]; niclosamide [PMID 36318118]; paracetamol [PMID 25704631, 29067470, 32479839, 33387578]; pirinixic acid [PMID 19710929]; quercetin [PMID 21632981]; raloxifene hydrochloride [PMID 19059307]; tamoxifen [PMID 19059307]; triclosan [PMID 30510588]; tunicamycin [PMID 29453283]; urethane [PMID 28818685]; valproic acid [PMID 23179753, 25979313, 28001369, 29154799].